Organism: Pseudomonas aeruginosa PAO1
Location: Cytoplasmic Membrane
General function: signal transduction, phosphorelay signal transduction system, phosphorylation
Specific function: protein binding, signal transducer activity, phosphorelay sensor kinase activity, transferase activity, transferring phosphorus-containing groups

## Gene Ontology
Component: membrane
Function: protein binding; signal transducer activity; phosphorelay sensor kinase activity; transferase activity, transferring phosphorus-containing groups
Process: signal transduction; phosphorelay signal transduction system; phosphorylation

Protein: probable sensor/response regulator hybrid (PA1243)